Caption: BR signalling pathway. The perception of BR begins at the plasma membrane. The BR receptor complex consists of the receptor kinase BRASSINOSTEROID-INSENSITIVE 1 (BRI1) and its co-receptor BRI1-ASSOCIATED RECEPTOR KINASE 1 (BAK1). When BRs bind to the BRI1 receptor, they induce a conformational change in the receptor, leading to the activation of its kinase domain. Activated BRI1 phosphorylates itself and phosphorylates BAK1. The activated BRI1-BAK1 complex initiates a phosphorylation cascade involving several downstream components, including BR-SIGNALING KINASE 1 (BSK1), CONSTITUTIVE DIFFERENTIAL GROWTH 1 (CDG1), and others. BIN2 (BRASSINOSTEROID-INSENSITIVE 2), a GSK3-like kinase, is a negative regulator of the BR signalling pathway. Activated BRI1 inhibits BIN2 through phosphorylation. Inhibition of BIN2 leads to the stabilization and nuclear translocation of BZR1 (BRASSINAZOLE-RESISTANT 1) and BES1 (BRI1-EMS-SUPPRESSOR 1), which are transcription factors that regulate the expression of BR-responsive genes. BZR1 and BES1 bind to specific DNA sequences in the promoters of target genes, regulating their expression. This figure was drawn using BioRender [https://www.biorender.com (accessed on 28 August 2023)]
Paper: Brassinosteroid Signaling Pathways: Insights into Plant Responses under Abiotic Stress. Tanveer Alam Khan, et al. Int J Mol Sci. 2023 Dec;24(24). PMC10743706, F6
Pathway figure: BR signalling pathway
